Organism: Caenorhabditis elegans

Receptors in cell-cell communication lists:
glp-1 (Protein glp-1): listed by Armingol 2022; Notch signaling; membrane-bound; DLL to Notch; literature supported
lin-12 (Protein lin-12): listed by Armingol 2022; Notch signaling; membrane-bound; DLL to Notch; literature supported

Ligand: arg-1